Protein: SIVA1 (SIVA1 apoptosis inducing factor)
Species: Homo sapiens
Database: PhosphoSitePlus regulatory sites
Protein type: Apoptosis
UniProt: O15304

Modified sites with a known effect (1):
- Y34 phosphorylation: RGVCAERySQEVFEK | domain Siva | process: apoptosis, induced | PMID 11278261
